bisphenol A (part 20 of 39)
Homo sapiens, Comparative Toxicogenomics Database, MeSH C006780

- [INS protein co-treated with Dexamethasone co-treated with 1-Methyl-3-isobutylxanthine co-treated with Indomethacin co-treated with bisphenol A] results in decreased expression of STAG3L2 mRNA (PMID 28628672)
- [INS protein co-treated with Dexamethasone co-treated with 1-Methyl-3-isobutylxanthine co-treated with Indomethacin co-treated with bisphenol A] results in decreased expression of STEAP3 mRNA (PMID 28628672)
- [INS protein co-treated with Dexamethasone co-treated with 1-Methyl-3-isobutylxanthine co-treated with Indomethacin co-treated with bisphenol A] results in decreased expression of SUGP2 mRNA (PMID 28628672)
- [INS protein co-treated with Dexamethasone co-treated with 1-Methyl-3-isobutylxanthine co-treated with Indomethacin co-treated with bisphenol A] results in decreased expression of SUPV3L1 mRNA (PMID 28628672)
- [INS protein co-treated with Dexamethasone co-treated with 1-Methyl-3-isobutylxanthine co-treated with Indomethacin co-treated with bisphenol A] results in decreased expression of SYNJ2 mRNA (PMID 28628672)
- [INS protein co-treated with Dexamethasone co-treated with 1-Methyl-3-isobutylxanthine co-treated with Indomethacin co-treated with bisphenol A] results in decreased expression of SYTL2 mRNA (PMID 28628672)
- [INS protein co-treated with Dexamethasone co-treated with 1-Methyl-3-isobutylxanthine co-treated with Indomethacin co-treated with bisphenol A] results in decreased expression of TARBP2 mRNA (PMID 28628672)
- [INS protein co-treated with Dexamethasone co-treated with 1-Methyl-3-isobutylxanthine co-treated with Indomethacin co-treated with bisphenol A] results in decreased expression of TAS2R31 mRNA (PMID 28628672)
- [INS protein co-treated with Dexamethasone co-treated with 1-Methyl-3-isobutylxanthine co-treated with Indomethacin co-treated with bisphenol A] results in decreased expression of TBCD mRNA (PMID 28628672)
- [INS protein co-treated with Dexamethasone co-treated with 1-Methyl-3-isobutylxanthine co-treated with Indomethacin co-treated with bisphenol A] results in decreased expression of TBL1Y mRNA (PMID 28628672)
- [INS protein co-treated with Dexamethasone co-treated with 1-Methyl-3-isobutylxanthine co-treated with Indomethacin co-treated with bisphenol A] results in decreased expression of TBX3 mRNA (PMID 28628672)
- [INS protein co-treated with Dexamethasone co-treated with 1-Methyl-3-isobutylxanthine co-treated with Indomethacin co-treated with bisphenol A] results in decreased expression of TCF25 mRNA (PMID 28628672)
- [INS protein co-treated with Dexamethasone co-treated with 1-Methyl-3-isobutylxanthine co-treated with Indomethacin co-treated with bisphenol A] results in decreased expression of TEAD1 mRNA (PMID 28628672)
- [INS protein co-treated with Dexamethasone co-treated with 1-Methyl-3-isobutylxanthine co-treated with Indomethacin co-treated with bisphenol A] results in decreased expression of TEX10 mRNA (PMID 28628672)
- [INS protein co-treated with Dexamethasone co-treated with 1-Methyl-3-isobutylxanthine co-treated with Indomethacin co-treated with bisphenol A] results in decreased expression of TFPI2 mRNA (PMID 28628672)
- [INS protein co-treated with Dexamethasone co-treated with 1-Methyl-3-isobutylxanthine co-treated with Indomethacin co-treated with bisphenol A] results in decreased expression of TIMP1 mRNA (PMID 28628672)
- [INS protein co-treated with Dexamethasone co-treated with 1-Methyl-3-isobutylxanthine co-treated with Indomethacin co-treated with bisphenol A] results in decreased expression of TMEM217 mRNA (PMID 28628672)
- [INS protein co-treated with Dexamethasone co-treated with 1-Methyl-3-isobutylxanthine co-treated with Indomethacin co-treated with bisphenol A] results in decreased expression of TMTC1 mRNA (PMID 28628672)
- [INS protein co-treated with Dexamethasone co-treated with 1-Methyl-3-isobutylxanthine co-treated with Indomethacin co-treated with bisphenol A] results in decreased expression of TNFRSF11B mRNA (PMID 28628672)
- [INS protein co-treated with Dexamethasone co-treated with 1-Methyl-3-isobutylxanthine co-treated with Indomethacin co-treated with bisphenol A] results in decreased expression of TNFRSF12A mRNA (PMID 28628672)
- [INS protein co-treated with Dexamethasone co-treated with 1-Methyl-3-isobutylxanthine co-treated with Indomethacin co-treated with bisphenol A] results in decreased expression of TNRC6B mRNA (PMID 28628672)
- [INS protein co-treated with Dexamethasone co-treated with 1-Methyl-3-isobutylxanthine co-treated with Indomethacin co-treated with bisphenol A] results in decreased expression of TPCN1 mRNA (PMID 28628672)
- [INS protein co-treated with Dexamethasone co-treated with 1-Methyl-3-isobutylxanthine co-treated with Indomethacin co-treated with bisphenol A] results in decreased expression of TPM3 mRNA (PMID 28628672)
- [INS protein co-treated with Dexamethasone co-treated with 1-Methyl-3-isobutylxanthine co-treated with Indomethacin co-treated with bisphenol A] results in decreased expression of TPM4 mRNA (PMID 28628672)
- [INS protein co-treated with Dexamethasone co-treated with 1-Methyl-3-isobutylxanthine co-treated with Indomethacin co-treated with bisphenol A] results in decreased expression of TPX2 mRNA (PMID 28628672)
- [INS protein co-treated with Dexamethasone co-treated with 1-Methyl-3-isobutylxanthine co-treated with Indomethacin co-treated with bisphenol A] results in decreased expression of TRAM2 mRNA (PMID 28628672)
- [INS protein co-treated with Dexamethasone co-treated with 1-Methyl-3-isobutylxanthine co-treated with Indomethacin co-treated with bisphenol A] results in decreased expression of TRAP1 mRNA (PMID 28628672)
- [INS protein co-treated with Dexamethasone co-treated with 1-Methyl-3-isobutylxanthine co-treated with Indomethacin co-treated with bisphenol A] results in decreased expression of TRAPPC2L mRNA (PMID 28628672)
- [INS protein co-treated with Dexamethasone co-treated with 1-Methyl-3-isobutylxanthine co-treated with Indomethacin co-treated with bisphenol A] results in decreased expression of TRIB1 mRNA (PMID 28628672)
- [INS protein co-treated with Dexamethasone co-treated with 1-Methyl-3-isobutylxanthine co-treated with Indomethacin co-treated with bisphenol A] results in decreased expression of TRIOBP mRNA (PMID 28628672)
- [INS protein co-treated with Dexamethasone co-treated with 1-Methyl-3-isobutylxanthine co-treated with Indomethacin co-treated with bisphenol A] results in decreased expression of TRIO mRNA (PMID 28628672)
- [INS protein co-treated with Dexamethasone co-treated with 1-Methyl-3-isobutylxanthine co-treated with Indomethacin co-treated with bisphenol A] results in decreased expression of TRMT1 mRNA (PMID 28628672)
- [INS protein co-treated with Dexamethasone co-treated with 1-Methyl-3-isobutylxanthine co-treated with Indomethacin co-treated with bisphenol A] results in decreased expression of TRPM7 mRNA (PMID 28628672)
- [INS protein co-treated with Dexamethasone co-treated with 1-Methyl-3-isobutylxanthine co-treated with Indomethacin co-treated with bisphenol A] results in decreased expression of TRPV2 mRNA (PMID 28628672)
- [INS protein co-treated with Dexamethasone co-treated with 1-Methyl-3-isobutylxanthine co-treated with Indomethacin co-treated with bisphenol A] results in decreased expression of TTC14 mRNA (PMID 28628672)
- [INS protein co-treated with Dexamethasone co-treated with 1-Methyl-3-isobutylxanthine co-treated with Indomethacin co-treated with bisphenol A] results in decreased expression of TTC17 mRNA (PMID 28628672)
- [INS protein co-treated with Dexamethasone co-treated with 1-Methyl-3-isobutylxanthine co-treated with Indomethacin co-treated with bisphenol A] results in decreased expression of TTC21A mRNA (PMID 28628672)
- [INS protein co-treated with Dexamethasone co-treated with 1-Methyl-3-isobutylxanthine co-treated with Indomethacin co-treated with bisphenol A] results in decreased expression of TTTY14 mRNA (PMID 28628672)
- [INS protein co-treated with Dexamethasone co-treated with 1-Methyl-3-isobutylxanthine co-treated with Indomethacin co-treated with bisphenol A] results in decreased expression of TUBA1A mRNA (PMID 28628672)
- [INS protein co-treated with Dexamethasone co-treated with 1-Methyl-3-isobutylxanthine co-treated with Indomethacin co-treated with bisphenol A] results in decreased expression of TUBA1B mRNA (PMID 28628672)
- [INS protein co-treated with Dexamethasone co-treated with 1-Methyl-3-isobutylxanthine co-treated with Indomethacin co-treated with bisphenol A] results in decreased expression of TUBA1C mRNA (PMID 28628672)
- [INS protein co-treated with Dexamethasone co-treated with 1-Methyl-3-isobutylxanthine co-treated with Indomethacin co-treated with bisphenol A] results in decreased expression of TUBB2A mRNA (PMID 28628672)
- [INS protein co-treated with Dexamethasone co-treated with 1-Methyl-3-isobutylxanthine co-treated with Indomethacin co-treated with bisphenol A] results in decreased expression of TUBB3 mRNA (PMID 28628672)
- [INS protein co-treated with Dexamethasone co-treated with 1-Methyl-3-isobutylxanthine co-treated with Indomethacin co-treated with bisphenol A] results in decreased expression of TUBB8 mRNA (PMID 28628672)
- [INS protein co-treated with Dexamethasone co-treated with 1-Methyl-3-isobutylxanthine co-treated with Indomethacin co-treated with bisphenol A] results in decreased expression of TUBB mRNA (PMID 28628672)
- [INS protein co-treated with Dexamethasone co-treated with 1-Methyl-3-isobutylxanthine co-treated with Indomethacin co-treated with bisphenol A] results in decreased expression of TUG1 mRNA (PMID 28628672)
- [INS protein co-treated with Dexamethasone co-treated with 1-Methyl-3-isobutylxanthine co-treated with Indomethacin co-treated with bisphenol A] results in decreased expression of TULP4 mRNA (PMID 28628672)
- [INS protein co-treated with Dexamethasone co-treated with 1-Methyl-3-isobutylxanthine co-treated with Indomethacin co-treated with bisphenol A] results in decreased expression of TXN mRNA (PMID 28628672)
- [INS protein co-treated with Dexamethasone co-treated with 1-Methyl-3-isobutylxanthine co-treated with Indomethacin co-treated with bisphenol A] results in decreased expression of UBAP1L mRNA (PMID 28628672)
- [INS protein co-treated with Dexamethasone co-treated with 1-Methyl-3-isobutylxanthine co-treated with Indomethacin co-treated with bisphenol A] results in decreased expression of UBE2NL mRNA (PMID 28628672)
- [INS protein co-treated with Dexamethasone co-treated with 1-Methyl-3-isobutylxanthine co-treated with Indomethacin co-treated with bisphenol A] results in decreased expression of UCK2 mRNA (PMID 28628672)
- [INS protein co-treated with Dexamethasone co-treated with 1-Methyl-3-isobutylxanthine co-treated with Indomethacin co-treated with bisphenol A] results in decreased expression of UPP1 mRNA (PMID 28628672)
- [INS protein co-treated with Dexamethasone co-treated with 1-Methyl-3-isobutylxanthine co-treated with Indomethacin co-treated with bisphenol A] results in decreased expression of URB1 mRNA (PMID 28628672)
- [INS protein co-treated with Dexamethasone co-treated with 1-Methyl-3-isobutylxanthine co-treated with Indomethacin co-treated with bisphenol A] results in decreased expression of USP10 mRNA (PMID 28628672)
- [INS protein co-treated with Dexamethasone co-treated with 1-Methyl-3-isobutylxanthine co-treated with Indomethacin co-treated with bisphenol A] results in decreased expression of USP24 mRNA (PMID 28628672)
- [INS protein co-treated with Dexamethasone co-treated with 1-Methyl-3-isobutylxanthine co-treated with Indomethacin co-treated with bisphenol A] results in decreased expression of USP6 mRNA (PMID 28628672)
- [INS protein co-treated with Dexamethasone co-treated with 1-Methyl-3-isobutylxanthine co-treated with Indomethacin co-treated with bisphenol A] results in decreased expression of UTP20 mRNA (PMID 28628672)
- [INS protein co-treated with Dexamethasone co-treated with 1-Methyl-3-isobutylxanthine co-treated with Indomethacin co-treated with bisphenol A] results in decreased expression of VAC14 mRNA (PMID 28628672)
- [INS protein co-treated with Dexamethasone co-treated with 1-Methyl-3-isobutylxanthine co-treated with Indomethacin co-treated with bisphenol A] results in decreased expression of VASP mRNA (PMID 28628672)
- [INS protein co-treated with Dexamethasone co-treated with 1-Methyl-3-isobutylxanthine co-treated with Indomethacin co-treated with bisphenol A] results in decreased expression of VAT1 mRNA (PMID 28628672)
- [INS protein co-treated with Dexamethasone co-treated with 1-Methyl-3-isobutylxanthine co-treated with Indomethacin co-treated with bisphenol A] results in decreased expression of VCAN mRNA (PMID 28628672)
- [INS protein co-treated with Dexamethasone co-treated with 1-Methyl-3-isobutylxanthine co-treated with Indomethacin co-treated with bisphenol A] results in decreased expression of VDAC2 mRNA (PMID 28628672)
- [INS protein co-treated with Dexamethasone co-treated with 1-Methyl-3-isobutylxanthine co-treated with Indomethacin co-treated with bisphenol A] results in decreased expression of VIM mRNA (PMID 28628672)
- [INS protein co-treated with Dexamethasone co-treated with 1-Methyl-3-isobutylxanthine co-treated with Indomethacin co-treated with bisphenol A] results in decreased expression of VPS41 mRNA (PMID 28628672)
- [INS protein co-treated with Dexamethasone co-treated with 1-Methyl-3-isobutylxanthine co-treated with Indomethacin co-treated with bisphenol A] results in decreased expression of WDFY3 mRNA (PMID 28628672)
- [INS protein co-treated with Dexamethasone co-treated with 1-Methyl-3-isobutylxanthine co-treated with Indomethacin co-treated with bisphenol A] results in decreased expression of WDHD1 mRNA (PMID 28628672)
- [INS protein co-treated with Dexamethasone co-treated with 1-Methyl-3-isobutylxanthine co-treated with Indomethacin co-treated with bisphenol A] results in decreased expression of WDR59 mRNA (PMID 28628672)
- [INS protein co-treated with Dexamethasone co-treated with 1-Methyl-3-isobutylxanthine co-treated with Indomethacin co-treated with bisphenol A] results in decreased expression of WDR74 mRNA (PMID 28628672)
- [INS protein co-treated with Dexamethasone co-treated with 1-Methyl-3-isobutylxanthine co-treated with Indomethacin co-treated with bisphenol A] results in decreased expression of WRAP53 mRNA (PMID 28628672)
- [INS protein co-treated with Dexamethasone co-treated with 1-Methyl-3-isobutylxanthine co-treated with Indomethacin co-treated with bisphenol A] results in decreased expression of XPO6 mRNA (PMID 28628672)
- [INS protein co-treated with Dexamethasone co-treated with 1-Methyl-3-isobutylxanthine co-treated with Indomethacin co-treated with bisphenol A] results in decreased expression of YBX1 mRNA (PMID 28628672)
- [INS protein co-treated with Dexamethasone co-treated with 1-Methyl-3-isobutylxanthine co-treated with Indomethacin co-treated with bisphenol A] results in decreased expression of YBX3 mRNA (PMID 28628672)
- [INS protein co-treated with Dexamethasone co-treated with 1-Methyl-3-isobutylxanthine co-treated with Indomethacin co-treated with bisphenol A] results in decreased expression of YDJC mRNA (PMID 28628672)
- [INS protein co-treated with Dexamethasone co-treated with 1-Methyl-3-isobutylxanthine co-treated with Indomethacin co-treated with bisphenol A] results in decreased expression of ZBTB20 mRNA (PMID 28628672)
- [INS protein co-treated with Dexamethasone co-treated with 1-Methyl-3-isobutylxanthine co-treated with Indomethacin co-treated with bisphenol A] results in decreased expression of ZDHHC21 mRNA (PMID 28628672)
- [INS protein co-treated with Dexamethasone co-treated with 1-Methyl-3-isobutylxanthine co-treated with Indomethacin co-treated with bisphenol A] results in decreased expression of ZFC3H1 mRNA (PMID 28628672)
- [INS protein co-treated with Dexamethasone co-treated with 1-Methyl-3-isobutylxanthine co-treated with Indomethacin co-treated with bisphenol A] results in decreased expression of ZFHX4 mRNA (PMID 28628672)
- [INS protein co-treated with Dexamethasone co-treated with 1-Methyl-3-isobutylxanthine co-treated with Indomethacin co-treated with bisphenol A] results in decreased expression of ZMIZ1 mRNA (PMID 28628672)
- [INS protein co-treated with Dexamethasone co-treated with 1-Methyl-3-isobutylxanthine co-treated with Indomethacin co-treated with bisphenol A] results in decreased expression of ZMYM2 mRNA (PMID 28628672)
- [INS protein co-treated with Dexamethasone co-treated with 1-Methyl-3-isobutylxanthine co-treated with Indomethacin co-treated with bisphenol A] results in decreased expression of ZMYND8 mRNA (PMID 28628672)
- [INS protein co-treated with Dexamethasone co-treated with 1-Methyl-3-isobutylxanthine co-treated with Indomethacin co-treated with bisphenol A] results in decreased expression of ZNF273 mRNA (PMID 28628672)
- [INS protein co-treated with Dexamethasone co-treated with 1-Methyl-3-isobutylxanthine co-treated with Indomethacin co-treated with bisphenol A] results in decreased expression of ZNF324 mRNA (PMID 28628672)
- [INS protein co-treated with Dexamethasone co-treated with 1-Methyl-3-isobutylxanthine co-treated with Indomethacin co-treated with bisphenol A] results in decreased expression of ZNF430 mRNA (PMID 28628672)
- [INS protein co-treated with Dexamethasone co-treated with 1-Methyl-3-isobutylxanthine co-treated with Indomethacin co-treated with bisphenol A] results in decreased expression of ZNF493 mRNA (PMID 28628672)
- [INS protein co-treated with Dexamethasone co-treated with 1-Methyl-3-isobutylxanthine co-treated with Indomethacin co-treated with bisphenol A] results in decreased expression of ZNF562 mRNA (PMID 28628672)
- [INS protein co-treated with Dexamethasone co-treated with 1-Methyl-3-isobutylxanthine co-treated with Indomethacin co-treated with bisphenol A] results in decreased expression of ZNF600 mRNA (PMID 28628672)
- [INS protein co-treated with Dexamethasone co-treated with 1-Methyl-3-isobutylxanthine co-treated with Indomethacin co-treated with bisphenol A] results in decreased expression of ZNF875 mRNA (PMID 28628672)
- [INS protein co-treated with Dexamethasone co-treated with 1-Methyl-3-isobutylxanthine co-treated with Indomethacin co-treated with bisphenol A] results in decreased expression of ZNRF1 mRNA (PMID 28628672)
- [INS protein co-treated with Dexamethasone co-treated with 1-Methyl-3-isobutylxanthine co-treated with Indomethacin co-treated with bisphenol A] results in decreased expression of ZPR1 mRNA (PMID 28628672)
- [INS protein co-treated with Dexamethasone co-treated with 1-Methyl-3-isobutylxanthine co-treated with Indomethacin co-treated with bisphenol A] results in increased expression of INSIG2 mRNA (PMID 28628672)
- [INS protein co-treated with Dexamethasone co-treated with 1-Methyl-3-isobutylxanthine co-treated with Indomethacin co-treated with bisphenol A] results in increased expression of IPO7 mRNA (PMID 28628672)
- [INS protein co-treated with Dexamethasone co-treated with 1-Methyl-3-isobutylxanthine co-treated with Indomethacin co-treated with bisphenol A] results in increased expression of IRF4 mRNA (PMID 28628672)
- [INS protein co-treated with Dexamethasone co-treated with 1-Methyl-3-isobutylxanthine co-treated with Indomethacin co-treated with bisphenol A] results in increased expression of IRF5 mRNA (PMID 28628672)
- [INS protein co-treated with Dexamethasone co-treated with 1-Methyl-3-isobutylxanthine co-treated with Indomethacin co-treated with bisphenol A] results in increased expression of ISCU mRNA (PMID 28628672)
- [INS protein co-treated with Dexamethasone co-treated with 1-Methyl-3-isobutylxanthine co-treated with Indomethacin co-treated with bisphenol A] results in increased expression of ISLR mRNA (PMID 28628672)
- [INS protein co-treated with Dexamethasone co-treated with 1-Methyl-3-isobutylxanthine co-treated with Indomethacin co-treated with bisphenol A] results in increased expression of ITGB2 mRNA (PMID 28628672)
- [INS protein co-treated with Dexamethasone co-treated with 1-Methyl-3-isobutylxanthine co-treated with Indomethacin co-treated with bisphenol A] results in increased expression of ITM2A mRNA (PMID 28628672)
- [INS protein co-treated with Dexamethasone co-treated with 1-Methyl-3-isobutylxanthine co-treated with Indomethacin co-treated with bisphenol A] results in increased expression of JADE1 mRNA (PMID 28628672)
- [INS protein co-treated with Dexamethasone co-treated with 1-Methyl-3-isobutylxanthine co-treated with Indomethacin co-treated with bisphenol A] results in increased expression of JAG1 mRNA (PMID 28628672)
- [INS protein co-treated with Dexamethasone co-treated with 1-Methyl-3-isobutylxanthine co-treated with Indomethacin co-treated with bisphenol A] results in increased expression of JAM3 mRNA (PMID 28628672)
- [INS protein co-treated with Dexamethasone co-treated with 1-Methyl-3-isobutylxanthine co-treated with Indomethacin co-treated with bisphenol A] results in increased expression of JAZF1 mRNA (PMID 28628672)
- [INS protein co-treated with Dexamethasone co-treated with 1-Methyl-3-isobutylxanthine co-treated with Indomethacin co-treated with bisphenol A] results in increased expression of JDP2 mRNA (PMID 28628672)
- [INS protein co-treated with Dexamethasone co-treated with 1-Methyl-3-isobutylxanthine co-treated with Indomethacin co-treated with bisphenol A] results in increased expression of KAT14 mRNA (PMID 28628672)
- [INS protein co-treated with Dexamethasone co-treated with 1-Methyl-3-isobutylxanthine co-treated with Indomethacin co-treated with bisphenol A] results in increased expression of KATNIP mRNA (PMID 28628672)
- [INS protein co-treated with Dexamethasone co-treated with 1-Methyl-3-isobutylxanthine co-treated with Indomethacin co-treated with bisphenol A] results in increased expression of KAZALD1 mRNA (PMID 28628672)
- [INS protein co-treated with Dexamethasone co-treated with 1-Methyl-3-isobutylxanthine co-treated with Indomethacin co-treated with bisphenol A] results in increased expression of KBTBD7 mRNA (PMID 28628672)
- [INS protein co-treated with Dexamethasone co-treated with 1-Methyl-3-isobutylxanthine co-treated with Indomethacin co-treated with bisphenol A] results in increased expression of KCNJ12 mRNA (PMID 28628672)
- [INS protein co-treated with Dexamethasone co-treated with 1-Methyl-3-isobutylxanthine co-treated with Indomethacin co-treated with bisphenol A] results in increased expression of KCTD10 mRNA (PMID 28628672)
- [INS protein co-treated with Dexamethasone co-treated with 1-Methyl-3-isobutylxanthine co-treated with Indomethacin co-treated with bisphenol A] results in increased expression of KIF7 mRNA (PMID 28628672)
- [INS protein co-treated with Dexamethasone co-treated with 1-Methyl-3-isobutylxanthine co-treated with Indomethacin co-treated with bisphenol A] results in increased expression of KLF9 mRNA (PMID 28628672)
- [INS protein co-treated with Dexamethasone co-treated with 1-Methyl-3-isobutylxanthine co-treated with Indomethacin co-treated with bisphenol A] results in increased expression of KLHDC9 mRNA (PMID 28628672)
- [INS protein co-treated with Dexamethasone co-treated with 1-Methyl-3-isobutylxanthine co-treated with Indomethacin co-treated with bisphenol A] results in increased expression of KLHL10 mRNA (PMID 28628672)
- [INS protein co-treated with Dexamethasone co-treated with 1-Methyl-3-isobutylxanthine co-treated with Indomethacin co-treated with bisphenol A] results in increased expression of KLHL29 mRNA (PMID 28628672)
- [INS protein co-treated with Dexamethasone co-treated with 1-Methyl-3-isobutylxanthine co-treated with Indomethacin co-treated with bisphenol A] results in increased expression of KLHL9 mRNA (PMID 28628672)
- [INS protein co-treated with Dexamethasone co-treated with 1-Methyl-3-isobutylxanthine co-treated with Indomethacin co-treated with bisphenol A] results in increased expression of KLRG1 mRNA (PMID 28628672)
- [INS protein co-treated with Dexamethasone co-treated with 1-Methyl-3-isobutylxanthine co-treated with Indomethacin co-treated with bisphenol A] results in increased expression of KPNA5 mRNA (PMID 28628672)
- [INS protein co-treated with Dexamethasone co-treated with 1-Methyl-3-isobutylxanthine co-treated with Indomethacin co-treated with bisphenol A] results in increased expression of KPNA6 mRNA (PMID 28628672)
- [INS protein co-treated with Dexamethasone co-treated with 1-Methyl-3-isobutylxanthine co-treated with Indomethacin co-treated with bisphenol A] results in increased expression of L3MBTL3 mRNA (PMID 28628672)
- [INS protein co-treated with Dexamethasone co-treated with 1-Methyl-3-isobutylxanthine co-treated with Indomethacin co-treated with bisphenol A] results in increased expression of LAMC2 mRNA (PMID 28628672)
- [INS protein co-treated with Dexamethasone co-treated with 1-Methyl-3-isobutylxanthine co-treated with Indomethacin co-treated with bisphenol A] results in increased expression of LARP7 mRNA (PMID 28628672)
- [INS protein co-treated with Dexamethasone co-treated with 1-Methyl-3-isobutylxanthine co-treated with Indomethacin co-treated with bisphenol A] results in increased expression of LBR mRNA (PMID 28628672)
- [INS protein co-treated with Dexamethasone co-treated with 1-Methyl-3-isobutylxanthine co-treated with Indomethacin co-treated with bisphenol A] results in increased expression of LDB2 mRNA (PMID 28628672)
- [INS protein co-treated with Dexamethasone co-treated with 1-Methyl-3-isobutylxanthine co-treated with Indomethacin co-treated with bisphenol A] results in increased expression of LEAP2 mRNA (PMID 28628672)
- [INS protein co-treated with Dexamethasone co-treated with 1-Methyl-3-isobutylxanthine co-treated with Indomethacin co-treated with bisphenol A] results in increased expression of LHFPL2 mRNA (PMID 28628672)
- [INS protein co-treated with Dexamethasone co-treated with 1-Methyl-3-isobutylxanthine co-treated with Indomethacin co-treated with bisphenol A] results in increased expression of LHFPL3 mRNA (PMID 28628672)
- [INS protein co-treated with Dexamethasone co-treated with 1-Methyl-3-isobutylxanthine co-treated with Indomethacin co-treated with bisphenol A] results in increased expression of LHFPL6 mRNA (PMID 28628672)
- [INS protein co-treated with Dexamethasone co-treated with 1-Methyl-3-isobutylxanthine co-treated with Indomethacin co-treated with bisphenol A] results in increased expression of LHPP mRNA (PMID 28628672)
- [INS protein co-treated with Dexamethasone co-treated with 1-Methyl-3-isobutylxanthine co-treated with Indomethacin co-treated with bisphenol A] results in increased expression of LIFR mRNA (PMID 28628672)
- [INS protein co-treated with Dexamethasone co-treated with 1-Methyl-3-isobutylxanthine co-treated with Indomethacin co-treated with bisphenol A] results in increased expression of LINC00339 mRNA (PMID 28628672)
- [INS protein co-treated with Dexamethasone co-treated with 1-Methyl-3-isobutylxanthine co-treated with Indomethacin co-treated with bisphenol A] results in increased expression of LIPC mRNA (PMID 28628672)
- [INS protein co-treated with Dexamethasone co-treated with 1-Methyl-3-isobutylxanthine co-treated with Indomethacin co-treated with bisphenol A] results in increased expression of LOH12CR2 mRNA (PMID 28628672)
- [INS protein co-treated with Dexamethasone co-treated with 1-Methyl-3-isobutylxanthine co-treated with Indomethacin co-treated with bisphenol A] results in increased expression of LPCAT2 mRNA (PMID 28628672)
- [INS protein co-treated with Dexamethasone co-treated with 1-Methyl-3-isobutylxanthine co-treated with Indomethacin co-treated with bisphenol A] results in increased expression of LRPAP1 mRNA (PMID 28628672)
- [INS protein co-treated with Dexamethasone co-treated with 1-Methyl-3-isobutylxanthine co-treated with Indomethacin co-treated with bisphenol A] results in increased expression of LRRC42 mRNA (PMID 28628672)
- [INS protein co-treated with Dexamethasone co-treated with 1-Methyl-3-isobutylxanthine co-treated with Indomethacin co-treated with bisphenol A] results in increased expression of LRRN3 mRNA (PMID 28628672)
- [INS protein co-treated with Dexamethasone co-treated with 1-Methyl-3-isobutylxanthine co-treated with Indomethacin co-treated with bisphenol A] results in increased expression of LSM5 mRNA (PMID 28628672)
- [INS protein co-treated with Dexamethasone co-treated with 1-Methyl-3-isobutylxanthine co-treated with Indomethacin co-treated with bisphenol A] results in increased expression of LUM mRNA (PMID 28628672)
- [INS protein co-treated with Dexamethasone co-treated with 1-Methyl-3-isobutylxanthine co-treated with Indomethacin co-treated with bisphenol A] results in increased expression of LYRM7 mRNA (PMID 28628672)
- [INS protein co-treated with Dexamethasone co-treated with 1-Methyl-3-isobutylxanthine co-treated with Indomethacin co-treated with bisphenol A] results in increased expression of LZIC mRNA (PMID 28628672)
- [INS protein co-treated with Dexamethasone co-treated with 1-Methyl-3-isobutylxanthine co-treated with Indomethacin co-treated with bisphenol A] results in increased expression of LZTS2 mRNA (PMID 28628672)
